tempol
Rattus norvegicus, Comparative Toxicogenomics Database, MeSH C001803

Tempol results in decreased expression of mRNA:
- Ccn2, Cyba, Cybb, Ucp2 (PMID 16685210)
- Edn1 (PMID 28039404)

Tempol results in decreased expression of protein:
- Bax, Casp3, Casp9 (PMID 18714161)
- Edn1 (PMID 28039404)

Tempol results in increased phosphorylation of protein:
- Mapk1, Mapk3, Nos1 (PMID 20056918)

Tempol results in increased expression of protein:
- Hif1a (PMID 12595275)
- Ucp2 (PMID 24591154)

Tempol results in increased activity of protein:
- Mmp2, Mmp9 (PMID 17196988)

Tempol results in decreased expression of:
- Cybb (PMID 20943769)

Tempol results in increased expression of mRNA:
- Hmox1 (PMID 12595275)

Interactions in context:
- tempol inhibits the reaction [Aldosterone results in increased expression of ACTA2 protein] (PMID 25204689)
- tempol inhibits the reaction [AGT protein modified form results in increased expression of S1PR1 mRNA] (PMID 29609002)
- tempol inhibits the reaction [AGT protein modified form results in increased expression of S1PR1 protein] (PMID 29609002)
- tempol inhibits the reaction [AGT protein results in decreased export of Sodium] (PMID 14597645)
- tempol inhibits the reaction [AGT protein results in increased abundance of Oxygen] (PMID 14597645)
- tempol inhibits the reaction [Brimonidine Tartrate promotes the reaction [AGT protein results in increased abundance of Superoxides]] (PMID 18250367)
- tempol inhibits the reaction [Brimonidine Tartrate promotes the reaction [AGT protein results in increased expression of RHOA protein]] (PMID 18250367)
- CAT protein results in increased susceptibility to [tert-Butylhydroperoxide co-treated with Desoxycorticosterone co-treated with tempol] (PMID 12646410)
- tempol inhibits the reaction [CYP2E1 protein results in increased reduction of Tirapazamine] (PMID 7710944)
- tempol inhibits the reaction [Streptozocin results in increased phosphorylation of DRD1 protein] (PMID 16478977)
- tempol inhibits the reaction [Aldosterone results in increased expression of GCLC protein] (PMID 24512358, 25204689)
- tempol inhibits the reaction [Streptozocin results in increased localization of GRK2 protein] (PMID 16478977)
- tempol inhibits the reaction [Nitric Oxide deficiency results in increased expression of GSR protein] (PMID 15925750)
- tempol inhibits the reaction [Sodium Chloride results in increased expression of HIF1A protein] (PMID 20232302)
- tempol inhibits the reaction [Phenol results in decreased expression of IL1B mRNA] (PMID 16785328)
- tempol inhibits the reaction [LEP protein results in decreased activity of PON1 protein] (PMID 15829432)
- 2-(2-amino-3-methoxyphenyl)-4H-1-benzopyran-4-one inhibits the reaction [tempol results in increased phosphorylation of MAPK1 protein] (PMID 20056918)
- 2-(2-amino-3-methoxyphenyl)-4H-1-benzopyran-4-one inhibits the reaction [tempol results in increased phosphorylation of MAPK3 protein] (PMID 20056918)
- tempol inhibits the reaction [Aldosterone results in increased activity of NFE2L2 protein] (PMID 25204689)
- tempol inhibits the reaction [copper histidine results in increased activity of NFKB1 protein] (PMID 16987042)
- tempol inhibits the reaction [Copper results in increased activity of NFKB1 protein] (PMID 16987042)
- 2-(2-amino-3-methoxyphenyl)-4H-1-benzopyran-4-one inhibits the reaction [tempol results in increased phosphorylation of NOS1 protein] (PMID 20056918)
- tempol inhibits the reaction [lead acetate results in increased expression of NOS1 protein] (PMID 11454931)
- tempol inhibits the reaction [Phenol results in decreased expression of NOS1 mRNA] (PMID 16785328)
- tempol inhibits the reaction [copper histidine results in increased expression of NOS2 protein] (PMID 16987042)
- tempol inhibits the reaction [Copper results in increased expression of NOS2 protein] (PMID 16987042)
- tempol inhibits the reaction [lead acetate results in increased expression of NOS2 protein] (PMID 11454931)
- tempol inhibits the reaction [lead acetate results in increased expression of NOS3 protein] (PMID 11454931)
- tempol inhibits the reaction [Sodium Chloride results in decreased expression of NOS3 protein] (PMID 20232302)
- tempol inhibits the reaction [Streptozocin results in increased expression of and results in increased activity of PRKCB protein] (PMID 16478977)
- tempol inhibits the reaction [Streptozocin results in increased expression of and results in increased activity of PRKCD protein] (PMID 16478977)
- tempol inhibits the reaction [Glucose results in decreased expression of PRKG1 protein] (PMID 17320767)
- tempol inhibits the reaction [Ketoconazole results in increased expression of PRKN mRNA] (PMID 25787151)
- tempol inhibits the reaction [Ketoconazole results in increased expression of PRKN protein] (PMID 25787151)
- tempol inhibits the reaction [copper histidine results in increased expression of PTGS2 mRNA] (PMID 16987042)
- tempol inhibits the reaction [Copper results in increased expression of PTGS2 mRNA] (PMID 16987042)
- tempol inhibits the reaction [Lead results in increased expression of PTGS2 mRNA] (PMID 25596430)
- tempol inhibits the reaction [Mercuric Chloride results in increased expression of PTGS2 mRNA] (PMID 23415682)
- tempol inhibits the reaction [copper histidine results in increased activity of RELA protein] (PMID 16987042)
- tempol inhibits the reaction [Copper results in increased activity of RELA protein] (PMID 16987042)
- tempol inhibits the reaction [Manganese results in increased expression of SLC12A2 protein] (PMID 25817889)
- tempol inhibits the reaction [Manganese results in increased oxidation of SLC12A2 protein] (PMID 25817889)
- tempol inhibits the reaction [Desoxycorticosterone results in decreased expression of SOD1 protein] (PMID 12646410)
- tempol inhibits the reaction [Isoflurane results in decreased expression of and results in decreased activity of SOD2 protein] (PMID 17693941)
- tempol inhibits the reaction [Nitric Oxide deficiency results in increased expression of SOD2 protein] (PMID 15925750)
- tempol inhibits the reaction [Aldosterone results in increased expression of TGFB1 mRNA] (PMID 25204689)
- tempol inhibits the reaction [Sodium Chloride results in increased expression of TGFB1 protein] (PMID 20232302)
- tempol inhibits the reaction [copper histidine results in increased expression of TNF protein] (PMID 16987042)
- tempol inhibits the reaction [Copper results in increased expression of TNF protein] (PMID 16987042)

Effects on cell and tissue processes:
- tempol inhibits the reaction [cupric chloride results in decreased cardiac muscle contraction], in Heart Ventricles, Papillary Muscles (PMID 29772264)
- tempol affects the reaction [Cadmium results in decreased cellular metabolic process], in Kidney Tubules, Proximal, Cell Line, Transformed (PMID 38289529)
- tempol inhibits the reaction [Oxygen deficiency results in increased cellular metabolic process], in Pulmonary Artery, Myocytes, Smooth Muscle, Cells, Cultured (PMID 34478853)
- tempol inhibits the reaction [Aldosterone results in increased cellular response to DNA damage stimulus], in Liver (PMID 25204689)
- tempol results in decreased drinking behavior (PMID 28039404)
- tempol inhibits the reaction [[Hydrogen Peroxide co-treated with Enzymes and Coenzymes] promotes the reaction [Flutamide affects glutathione metabolic process]], in Hepatocytes, Cells, Cultured (PMID 25371773)
- tempol inhibits the reaction [[Hydrogen Peroxide co-treated with Enzymes and Coenzymes] promotes the reaction [[Flutamide affects glutathione metabolic process] which results in decreased abundance of Glutathione]], in Hepatocytes, Cells, Cultured (PMID 25371773)
- tempol inhibits the reaction [[Hydrogen Peroxide co-treated with Enzymes and Coenzymes] promotes the reaction [Flutamide results in increased lipid oxidation]], in Hepatocytes, Cells, Cultured (PMID 25371773)
- tempol inhibits the reaction [[Hydrogen Peroxide co-treated with Enzymes and Coenzymes] promotes the reaction [[Flutamide results in increased lipid oxidation] which results in increased abundance of Malondialdehyde]], in Hepatocytes, Cells, Cultured (PMID 25371773)
- tempol results in decreased lipid oxidation, in Urine (PMID 28039404)
- [tempol results in decreased lipid oxidation] which results in increased abundance of Thiobarbituric Acid Reactive Substances, in Urine (PMID 28039404)
- tempol inhibits the reaction [Reverse Transcriptase Inhibitors results in decreased mitochondrial ATP synthesis coupled electron transport], in Myocytes, Cardiac, Mitochondria (PMID 24591154)
- tempol inhibits the reaction [[Zidovudine co-treated with Didanosine] results in decreased mitochondrial ATP synthesis coupled electron transport], in Myocytes, Cardiac, Mitochondria (PMID 24591154)
- tempol inhibits the reaction [Lead results in increased NAD(P)H oxidase H2O2-forming activity], in Aorta, Myocytes, Smooth Muscle, Cells, Cultured (PMID 25596430)
- tempol inhibits the reaction [Ketoconazole results in increased positive regulation of apoptotic process], in Myocytes, Cardiac, Cells, Cultured (PMID 25787151)
- tempol inhibits the reaction [[Hydrogen Peroxide co-treated with Enzymes and Coenzymes] promotes the reaction [Flutamide results in increased positive regulation of cell death]], in Hepatocytes, Cells, Cultured (PMID 25371773)
- tempol inhibits the reaction [Tobacco Smoke Pollution results in increased positive regulation of cell death], in Aorta, Thoracic, Muscle, Smooth, Vascular, Myocytes, Smooth Muscle, Cells, Cultured (PMID 27816504)
- tempol results in decreased positive regulation of eating behavior (PMID 28039404)
- tempol inhibits the reaction [[Hydrogen Peroxide co-treated with Enzymes and Coenzymes] promotes the reaction [Flutamide results in decreased positive regulation of mitochondrial membrane potential]], in Hepatocytes, Cells, Cultured (PMID 25371773)
- tempol results in decreased positive regulation of multicellular organism growth (PMID 28039404)
- tempol inhibits the reaction [Streptozocin results in increased positive regulation of reactive oxygen species biosynthetic process], in Kidney (PMID 16478977)
- tempol inhibits the reaction [Tobacco Smoke Pollution results in increased positive regulation of superoxide anion generation], in Aorta, Thoracic, Muscle, Smooth, Vascular, Myocytes, Smooth Muscle, Cells, Cultured (PMID 27816504)
- tempol results in decreased positive regulation of superoxide anion generation, in Urine (PMID 28039404)
- tempol inhibits the reaction [candesartan results in increased positive regulation of urine volume], in Kidney (PMID 20943769)
- tempol results in decreased positive regulation of urine volume (PMID 28039404)
- tempol inhibits the reaction [AGT protein modified form results in increased positive regulation of vascular associated smooth muscle cell migration], in Aorta, Muscle, Smooth, Vascular, Myocytes, Smooth Muscle, Cells, Cultured (PMID 29609002)
- tempol inhibits the reaction [Aldosterone results in increased reactive nitrogen species metabolic process], in Liver (PMID 25204689)
- tempol inhibits the reaction [[Nitrites affects reactive nitrogen species metabolic process] which results in increased abundance of Nitrates], in Liver (PMID 34543659)
- tempol inhibits the reaction [[Nitrites affects reactive nitrogen species metabolic process] which results in increased abundance of Nitrites], in Liver (PMID 34543659)
- tempol inhibits the reaction [[Nitrites affects reactive nitrogen species metabolic process] which results in increased abundance of S-Nitrosothiols], in Liver (PMID 34543659)
- tempol promotes the reaction [[Nitrites affects reactive nitrogen species metabolic process] which results in increased abundance of Nitrates], in Stomach (PMID 34543659)
- tempol promotes the reaction [[Nitrites affects reactive nitrogen species metabolic process] which results in increased abundance of Nitrates], in Plasma (PMID 34543659)
- tempol promotes the reaction [[Nitrites affects reactive nitrogen species metabolic process] which results in increased abundance of Nitrites], in Stomach (PMID 34543659)
- tempol promotes the reaction [[Nitrites affects reactive nitrogen species metabolic process] which results in increased abundance of Nitrites], in Plasma (PMID 34543659)
- tempol promotes the reaction [[Nitrites affects reactive nitrogen species metabolic process] which results in increased abundance of Nitrites], in Heart (PMID 34543659)
- tempol promotes the reaction [[Nitrites affects reactive nitrogen species metabolic process] which results in increased abundance of S-Nitrosothiols], in Stomach (PMID 34543659)
- tempol promotes the reaction [[Nitrites affects reactive nitrogen species metabolic process] which results in increased abundance of S-Nitrosothiols], in Plasma (PMID 34543659)
- tempol results in decreased regulation of blood pressure, in Cardiovascular System (PMID 20048199, 20056918, 20943769)
- tempol inhibits the reaction [Manganese affects regulation of cell size], in Astrocytes, Cells, Cultured (PMID 25817889)
- tempol inhibits the reaction [candesartan results in increased renal sodium excretion], in Kidney (PMID 20943769)
- tempol results in increased renal sodium excretion, in Urinary Tract (PMID 20232302)
- tempol affects the reaction [Amodiaquine results in increased response to oxidative stress], in Hepatocytes, Cells (PMID 19059302)
- tempol inhibits the reaction [Lead results in increased superoxide anion generation], in Aorta, Myocytes, Smooth Muscle, Cells, Cultured (PMID 25596430)
- tempol inhibits the reaction [Mercuric Chloride results in increased superoxide anion generation], in Aorta, Thoracic (PMID 31415774)
- tempol inhibits the reaction [[Oxygen deficiency affects superoxide anion generation] which results in increased abundance of Superoxides], in Pulmonary Artery, Myocytes, Smooth Muscle, Cells, Cultured (PMID 34478853)
- tempol affects the reaction [Iron-Dextran Complex affects the reaction [15-Hydroxy-11 alpha,9 alpha-(epoxymethano)prosta-5,13-dienoic Acid results in increased vasoconstriction]], in Pulmonary Artery (PMID 29990562)
- tempol inhibits the reaction [EDN1 protein results in increased vasoconstriction], in Pulmonary Artery (PMID 34478853)
- tempol inhibits the reaction [Norepinephrine results in increased vasoconstriction], in Mesenteric Arteries (PMID 16216988)
- tempol inhibits the reaction [Oxygen deficiency promotes the reaction [EDN1 protein results in increased vasoconstriction]], in Pulmonary Artery (PMID 34478853)
- iberiotoxin inhibits the reaction [tempol results in increased vasodilation], in Mesenteric Arteries (PMID 16216988)
- tempol inhibits the reaction [Indomethacin promotes the reaction [Acetylcholine results in increased vasodilation]], in Aorta, Thoracic (PMID 15265802)
- tempol results in increased vasodilation, in Mesenteric Arteries (PMID 16216988)
- Tetraethylammonium inhibits the reaction [tempol results in increased vasodilation], in Mesenteric Arteries (PMID 16216988)
